Pathway figure: Liver from Campari tomato treatment
Paper: Transcriptome analysis of anti-fatty liver action by Campari tomato using a zebrafish diet-induced obesity model. Toshiyuki Tainaka, et al. Nutr Metab (Lond). 2011;8:88-88. PMC3275548, F3
Candidate Homo sapiens genes, from OCR of the figure and alias matching: FOXO1, PTK2, YES1, NR2F2, SLC1A1, PPARG, SREBF1, ARG1, LDLR, IL13RA2, SREBF2, ALDOC, E2F1, FHOD1, TNF, RNPC3, ITPR2, RB1, PAX2, SMAD2, BBS7, REG1A, TGFBR1, MDH1, FLOT1, NUP37, HNF4A, ALDOB, IMMT, HADHA, MTX1, MTX2, DPH5, MGLL, FARSA, KIFC1, F2, E4F1, CACNB1, MAPRE3, APC, CTNNB1, ANKH, LMO2, MAPRE2, TP53, PDE4B, TACC3, RARG, IL2, PUS1, DHODH

Caption: Pathway analysis of liver from Campari tomato treatment. Biological networks identified by IPA using 90 human orthologs altered in Campari tomato treatment. Intensity of node color indicates magnitude of upregulation (red) and downregulation (green). (A) Network 1, related to lipid metabolism. (B) Network 2, also related to lipid metabolism. (C) Network 3, related to cancer compromise. The scores of these networks are described in Table 2. Solid arrow, induction and/or activation; solid line without arrow head, binding; dashed arrow, suppression and/or inhibition.
